C-type lectin domain family 19 member A
KEGG ortholog K27940
Symbol: CLEC19A

[Functional classification]
* KEGG Orthology (KO) > Brite Hierarchies > Protein families: signaling and cellular processes > Lectins
* Lectins > C-Type lectins > Others

[Genes in model organisms]
* Homo sapiens (human): CLEC19A
* Rattus norvegicus (rat): Clec19a
* Danio rerio (zebrafish): clec19a

[References]
* Mohajerani F et al. CLEC19A overexpression inhibits tumor cell proliferation/migration and promotes apoptosis concomitant suppression of PI3K/AKT/NF-kappaB signaling pathway in  glioblastoma multiforme. BMC Cancer 24:19 (2024) doi:10.1186/s12885-023-11755-9
